Protein: PTBP1 (polypyrimidine tract binding protein 1)
Species: Homo sapiens
Database: PhosphoSitePlus regulatory sites
Protein type: RNA splicing; RNA-binding
UniProt: P26599

Modified sites with a known effect (7):
- S16 phosphorylation: AVGTKRGsDELFSTC | function: intracellular localization | PMID 12851456
- S21 phosphorylation: RGSDELFsTCVTNGP | function: protein conformation | process: RNA splicing, altered | PMID 38336291
- T22 phosphorylation: GSDELFStCVTNGPF | function: protein conformation | process: RNA splicing, altered | PMID 38336291
- S35 phosphorylation: PFIMSSNsASAANGN | function: protein conformation | process: RNA splicing, altered | PMID 38336291
- T138 phosphorylation: SNHKELKtDSSPNQA | domain RRM_5 | function: molecular association, regulation | process: carcinogenesis, inhibited; RNA splicing, induced; cell differentiation, induced | other binding: RNA (induced) | PMID 35115536
- S159 phosphorylation: QAVNSVQsGNLALAA | function: protein conformation | process: RNA splicing, altered | PMID 38336291
- S167 phosphorylation: GNLALAAsAAAVDAG | function: protein conformation | process: RNA splicing, altered | PMID 38336291
